MNXR101106: Exchange of Linoleyl Carnitine

Reaction: O-linoleyl-L-carnitine (MNXM8847) [side 1] = O-linoleyl-L-carnitine (MNXM8847) [side 2]
Mass and charge balanced. Transport between compartments.
Compounds:
- O-linoleyl-L-carnitine (MNXM8847; chebi:84098), C25H45NO4, charge 0, SMILES CCCCC/C=C\C/C=C\CCCCCCCC(=O)O[C@H](CC(=O)[O-])C[N+](C)(C)C

The same reaction in each source database:
- BiGG EX_lnlccrn_e (Exchange of Linoleyl Carnitine): Linoleyl carnitine [model boundary] = Linoleyl carnitine [extracellular]
- BiGG LNLCCRNt (Transport into the mitochondria (carnitine)): Linoleyl carnitine [mitochondrion] = Linoleyl carnitine [cytosol]
- BiGG LNLCCRNtd (Transport of Linoleyl Carnitine, Diffusion): Linoleyl carnitine [extracellular] = Linoleyl carnitine [cytosol]
- VMH LNLCCRNt: Linoleyl carnitine [cytosol] => Linoleyl carnitine [mitochondrion]
- VMH LNLCCRNtd: Linoleyl carnitine [cytosol] => Linoleyl carnitine [extracellular]
- VMH LNLCCRNtr: Linoleyl carnitine [extracellular] => Linoleyl carnitine [cytosol]
